MNXR182638: Digalactosyldiacylglycerol synthase

Reaction: UDP (MNXM1102128) + 1-16:0-2-18:3-digalactosyldiacylglycerol (MNXM13869) = UDP-alpha-D-galactose (MNXM1104754) + 1-18:3-2-16:1-monogalactosyldiacylglycerol (MNXM7980)
Not balanced or not checked.
Compounds:
- UDP (MNXM1102128; chebi:58223), C9H11N2O12P2, charge -3, SMILES O=C1C=CN([C@@H]2O[C@H](COP(=O)([O-])OP(=O)([O-])[O-])[C@@H](O)[C@H]2O)C(=O)N1
- 1-16:0-2-18:3-digalactosyldiacylglycerol (MNXM13869; metacycM:CPD-8164), C49H86O15, charge 0, SMILES CC/C=C\C/C=C\C/C=C\CCCCCCCC(=O)O[C@H](COC(=O)CCCCCCCCCCCCCCC)CO[C@@H]1O[C@H](CO[C@@H]2O[C@H](CO)[C@H](O)[C@H](O)[C@H]2O)[C@H](O)[C@H](O)[C@H]1O
- UDP-alpha-D-galactose (MNXM1104754; chebi:66914), C15H22N2O17P2, charge -2, SMILES O=C1C=CN([C@@H]2O[C@H](COP(=O)([O-])OP(=O)([O-])O[C@H]3O[C@H](CO)[C@H](O)[C@H](O)[C@H]3O)[C@@H](O)[C@H]2O)C(=O)N1
- 1-18:3-2-16:1-monogalactosyldiacylglycerol (MNXM7980; metacycM:CPD-8076), C43H74O10, charge 0, SMILES CC/C=C\C/C=C\C/C=C\CCCCCCCC(=O)OC[C@H](CO[C@@H]1O[C@H](CO)[C@H](O)[C@H](O)[C@H]1O)OC(=O)CCCCC/C=C\CCCCCCCC
EC numbers: 2.4.1.241 (digalactosyldiacylglycerol synthase)

The same reaction in each source database:
- ModelSEED rxn38948 (Digalactosyldiacylglycerol synthase; RXN-1225.c.chlamyexp.CPD-8076_CPD-8164): UDP-galactose + 2 H+ + 1-(9Z,12Z,15Z-octadecatrienoyl)-2-(7Z-hexadecenoyl)-3-O-beta-D-galactosyl-sn-glycerol = UDP + 1-16:0-2-18:3-digalactosyldiacylglycerol
